Mettl3 (MGI:MGI:1927165)
Organism: Mus musculus
Type: Gene Ontology causal activity model

Annotated activities:
- Mettl3 has mRNA m(6)A methyltransferase activity [sequence orthology: PMID 9409616]
- Mettl3 acts causally upstream of or within RNA methylation [sequence orthology: PMID 9409616]
- Mettl3 acts causally upstream of or within mRNA modification [sequence orthology: PMID 9409616]
Other statements:
- Mettl3 (located in nucleus) [sequence orthology: PMID 9409616]